Pathway figure: The modified serine cycle (A), the homoserine cycle (B), the serine-threonine cycle (C), and the enhanced serine-threonine cycle (D)
Paper: Advances in synthetic biology for engineering methylotrophic microbial cell factories. Liang Guo, et al. J Bacteriol. 2026 Mar;208(3). PMC13001265, F4

Caption: Schematic of the modified serine cycle (A), the homoserine cycle (B), the serine-threonine cycle (C), and the enhanced serine-threonine cycle (D). Solid arrows represent single-step reactions; dashed arrows indicate multi-step conversions; red arrows represent the serine biosynthesis pathway catalyzed by GlyA; fluorescent green arrows represent the serine biosynthesis pathway catalyzed by EcLtaE. Abbreviations: MDH: methanol dehydrogenase; FDH: formaldehyde dehydrogenase; CH2=H4F: 5,10-methylenetetrahydrofolate; GlyA: serine hydroxymethyl transferase; serA: phosphoglycerate dehydrogenase; H4F: tetrahydrofolate; CoA: coenzyme A; ATP: adenosine triphosphate; Sal: serine aldolase; LtaE: low-specificity L-threonine aldolase; EcLtaE: LtaE from E. coli; NADH: reduced form of nicotinamide-adenine dinucleotide; PQQH2: pyrroloquinoline quinol
